MNXR166883: reaction in the MetaNetX namespace

Reaction: ergosta-5,7,22,24(28)-tetraen-3beta-ol (MNXM1109) + H(+) (MNXM1) + acetate (MNXM26) = ergosta-5,7,22,24(28)-tetraen-3beta-yl acetate (MNXM97109) + H2O (WATER)
Mass and charge balanced.

The same reaction in each source database:
- Rhea 33523: ergosta-5,7,22,24(28)-tetraen-3beta-yl acetate + H2O = ergosta-5,7,22,24(28)-tetraen-3beta-ol + acetate + H(+)
